ASAH1: pathway-derived functional interactions
Reactome functional interaction network. Organism: Homo sapiens.

ASAH1 is acted on by [activation] PSAP.
ASAH1 is functionally linked, without direction, to [same reaction] PDGFA, SMPD1.